A drug

## Properties
* Formula: C6446H9938N1726O2000S43
* Exact mass: 144901.6992
* Mol weight: 144991.12
* Type: Peptide Bispecific antibody
* Sequence: (Heavy chain) EVRLSQSGGQ MKKPGESMRL SCRASGYTFT SYVMHWVRQA PGRRPEWIGY INPYNDATKY ARKFQGRATL TSDKYSDTAF LELRSLTSDD TAVYYCARGG YDYDGDYWGR GAPVTVSSAS TKGPSVFPLA PSSKSTSGGT AALGCLVKDY FPEPVTVSWN SGALTSGVHT FPAVLQSSGL YSLSSVVTVP SSSLGTQTYI CNVNHKPSNT KVDKKVEPKS CDKTHTCPPC PAPELLGGPS VFLFPPKPKD TLMISRTPEV TCVVVDVSHE DPEVKFNWYV DGVEVHNAKT KPREEQYNST YRVVSVLTVL HQDWLNGKEY KCKVSNKALP APIEKTISKA KGQPREPQVC TLPPSRDELT KNQVSLSCAV KGFYPSDIAV EWESNGQPEN NYKTTPPVLD SDGSFFLVSK LTVDKSRWQQ GNVFSCSVMH EALHNHYTQK SLSLSPGK (heavy chain) QVQLVQSGAE VKKPGASVKV SCKASGYTFT SYWMHWVRQA PGQGLEWIGN IDPSDSETHY AQKFQGRVTL TVDKSTSTVY MELSSLRSED TAVYYCAGTD LAYWGQGTLV TVSSASTKGP SVFPLAPSSK STSGGTAALG CLVKDYFPEP VTVSWNSGAL TSGVHTFPAV LQSSGLYSLS SVVTVPSSSL GTQTYICNVN HKPSNTKVDK KVEPKSCDKT HTCPPCPAPE LLGGPSVFLF PPKPKDTLMI SRTPEVTCVV VDVSHEDPEV KFNWYVDGVE VHNAKTKPRE EQYNSTYRVV SVLTVLHQDW LNGKEYKCKV SNKALPAPIE KTISKAKGQP REPQVYTLPP CRDELTKNQV SLWCLVKGFY PSDIAVEWES NGQPENNYKT TPPVLDSDGS FFLYSKLTVD KSRWQQGNVF SCSVMHEALH NHYTQKSLSL SPGK (Light chain) EIVLTQSPGT LSLSPGERAT LSCHASQNIN VWLSWYQQKP GQAPRLLIYK ASNLHTGIPD RFSGSGSGTD FTLTISRLEP EDFAVYYCQQ GQSYPFTFGQ GTKVEIKRTV AAPSVFIFPP SDEQLKSGTA SVVCLLNNFY PREAKVQWKV DNALQSGNSQ ESVTEQDSKD STYSLSSTLT LSKADYEKHK VYACEVTHQG LSSPVTKSFN RGEC (Disulfide bridge: H22-H96, H145-H201, H221-L'214, H227-h223, H230-h226, H262-H322, H368-H426, H350-h351, h22-h96, h141-h197, h217-L214, h258-h318, h364-h422, L23-L88, L134-L194, L'23-L'88, L'134-L'194)

## Efficacy
* Antineoplastic

## Targets
* DLL3
* CD47

## Pathways of the targets
* Notch signaling pathway (hsa04330)
* Th1 and Th2 cell differentiation (hsa04658)
* Pathways in cancer (hsa05200)

The drug described above: Peluntamig (USAN/INN)
KEGG drug D13161

## Classification
* Target-based classification of drugs > Cell surface molecules and ligands > Other cell surface molecules > CD molecules > CD47
* Target-based classification of drugs > Not elsewhere classified > Environmental information processing > Notch signaling > DLL3

## Cross-references
* CAS: 2928515-21-1
* PubChem: 518520881
